vidupiprant
Type: synthetic organic

Targets:
- DP1 receptor [PTGDR] (antagonist; pIC50 8.4; human; PMID 24900313)
- DP2 receptor [PTGDR2] (antagonist; pIC50 8.5; human; PMID 24900313)